A compound

## Properties
* Formula: C9H8O4
* Exact mass: 180.0423
* Mol weight: 180.16

## Reactions
* 2 this compound + Oxygen <=> 2 4-Hydroxyphenylacetate + 2 CO2 (R00042, EC 1.2.3.13)
* L-Tyrosine + H2O + Oxygen <=> this compound + Ammonia + Hydrogen peroxide (R00729, EC 1.4.3.2)
* L-Tyrosine + 2-Oxoglutarate <=> this compound + L-Glutamate (R00734, EC 2.6.1.1, 2.6.1.5)
* Prephenate + NAD+ <=> this compound + CO2 + NADH + H+ (R01728, EC 1.3.1.12)
* Prephenate + NADP+ <=> this compound + CO2 + NADPH + H+ (R01730, EC 1.3.1.13)
* this compound + Oxygen <=> Homogentisate + CO2 (R02521, EC 1.13.11.27)
* (R)-3-(4-Hydroxyphenyl)lactate + NAD+ <=> this compound + NADH + H+ (R03337, EC 1.1.1.110, 1.1.1.237)
* (R)-3-(4-Hydroxyphenyl)lactate + NADP+ <=> this compound + NADPH + H+ (R03339, EC 1.1.1.237)
* this compound <=> 4-Hydroxyphenylacetaldehyde + CO2 (R03341, EC 4.1.1.80)
* this compound <=> 2-Hydroxy-3-(4-hydroxyphenyl)propenoate (R03342, EC 5.3.2.1)
* this compound + Oxygen <=> 4-Hydroxymandelate + CO2 (R05778, EC 1.13.11.46)
* 4-Hydroxyphenylglyoxylate + L-Tyrosine <=> L-4-Hydroxyphenylglycine + this compound (R06626, EC 2.6.1.103)
* this compound + Oxygen <=> (S)-4-Hydroxymandelate + CO2 (R06632, EC 1.13.11.46)
* this compound + Dimethylallyl diphosphate <=> 3-Dimethylallyl-4-hydroxyphenylpyruvate + Diphosphate (R06757, EC 2.5.1.111)
* L-Tyrosine + Pyruvate <=> this compound + L-Alanine (R09254, EC 2.6.1.58)
* L-Tyrosine + H2O + NAD+ <=> this compound + Ammonia + NADH + H+ (R09830, EC 1.4.1.20)
* 2 ATP + 2 this compound <=> 2 AMP + 2 Diphosphate + Atromentin (R13505, EC 6.4.1.10)
* ATP + this compound + Peptidyl-carrier protein <=> AMP + Diphosphate + 3-(4-Hydroxyphenyl)pyruvoyl-[pcp] (R13506, EC 6.4.1.10)
* ATP + this compound + 3-(4-Hydroxyphenyl)pyruvoyl-[pcp] <=> AMP + Diphosphate + Atromentin + Peptidyl-carrier protein (R13507, EC 6.4.1.10)

## Pathways
* Ubiquinone and other terpenoid-quinone biosynthesis (map00130)
* Monobactam biosynthesis (map00261)
* Tyrosine metabolism (map00350)
* Phenylalanine, tyrosine and tryptophan biosynthesis (map00400)
* Novobiocin biosynthesis (map00401)
* Isoquinoline alkaloid biosynthesis (map00950)
* Biosynthesis of various antibiotics (map00998)
* Biosynthesis of vancomycin group antibiotics (map01055)
* Biosynthesis of plant secondary metabolites (map01060)
* Biosynthesis of alkaloids derived from shikimate pathway (map01063)
* Metabolic pathways (map01100)
* Biosynthesis of secondary metabolites (map01110)
* 2-Oxocarboxylic acid metabolism (map01210)
* Biosynthesis of amino acids (map01230)
* Biosynthesis of cofactors (map01240)

## Modules
* Tyrosine biosynthesis, chorismate => HPP => tyrosine (M00025)
* Tyrosine degradation, tyrosine => homogentisate (M00044)

Name of this compound: 3-(4-Hydroxyphenyl)pyruvate
KEGG compound C01179
Also called: 4-Hydroxyphenylpyruvate; p-Hydroxyphenylpyruvic acid

## Cross-references
* CAS: 156-39-8
* PubChem: 4406
* KNApSAcK: C00007512
* PDB-CCD: ENO[PDBj]
* NIKKAJI: J101.877I
